Complex: DPP9-NLRP1 complex
Species: Homo sapiens
Database: CORUM
Description: NLRP1 is an inflammasome sensor that mediates the activation of caspase-1 to induce cytokine maturation and pyroptosis. Cytosolic dipeptidyl peptidases 8 and 9 (DPP8/DPP9) both interact with NLRP1, and small-molecule inhibitors of DPP8/DPP9 activate NLRP1 by mechanisms that are currently unclear .
Functions: negative regulation of innate immune response; regulation of inflammatory response
Purification: electron microscopy
Reference: PMID 33731932

Subunits (2):
- DPP9 (dipeptidyl peptidase 9): Dipeptidyl peptidase 9
- NLRP1 (NLR family pyrin domain containing 1): NACHT, LRR and PYD domains-containing protein 1
